Compound: 8-Hydroxy-2,3,4-trichlorodibenzofuran
KEGG compound C15236

Properties:
* Formula: C12H5Cl3O2
* Exact mass: 285.9355
* Mol weight: 287.5259

Cross-references:
* CAS: 103124-63-6
* PubChem: 17396233
* ChEBI: 79738
* NIKKAJI: J2.791.360A
